bromodomain-containing protein 1
KEGG ortholog K11349
Symbol: BRD1, BRPF2

Functional classification:
* KEGG Orthology (KO) > Brite Hierarchies > Protein families: genetic information processing > Chromosome and associated proteins
* Chromosome and associated proteins > Eukaryotic type > Histone modification proteins > HAT complexes > MOZ/MORF complex

Genes in model organisms:
* Homo sapiens (human): BRD1
* Mus musculus (house mouse): Brd1
* Rattus norvegicus (rat): Brd1
* Danio rerio (zebrafish): brd1b, brd1a

References:
* Qin S et al. Recognition of unmodified histone H3 by the first PHD finger of bromodomain-PHD finger protein 2 provides insights into the regulation of histone acetyltransferases monocytic leukemic zinc-finger protein (MOZ) and MOZ-related factor (MORF). J Biol Chem 286:36944-55 (2011) doi:10.1074/jbc.M111.244400
